afimoxifene
Anolis carolinensis, Comparative Toxicogenomics Database, MeSH C016601

Afimoxifene binds to protein:
- ESR1 (PMID 11162928)
